Organism: Homo sapiens

Ligands in cell-cell communication lists:
BTN2A1 (Butyrophilin subfamily 2 member A1): listed by Cellinker (via LIANA), NicheNet v2
EFNB1 (Ephrin-B1): listed by Cellinker (via LIANA), NicheNet v2
PTPRD (Receptor-type tyrosine-protein phosphatase delta): listed by Cellinker (via LIANA)

Receptor: FAM187B
Protein name: Protein FAM187B